PRAME-Elongin C-Elongin B E3 ubiquitin ligase complex
Organism: Homo sapiens
Complex Portal accession: CPX-2229
Also called: CRL2( PRAME) complex; CBC(PRAME) complex

E3 ubiquitin ligase complex which targets epigenetically and transcriptionally active promoter regions bound by the CCAAT-binding factor complex (CPX-1956) and probably plays a role in chromatin regulation. PRAME is upregulated by signalling pathways that are activated in response to infection/inflammation and may target bacterial proteins for destruction.

Properties: The cullin protein (CUL2) acts as an assembly factor that provides a scaffold for assembly of a RING box-domain protein (RBX1), the adaptor subunits (ELOB and ELOC) and a substrate receptor (PRAME) which in turn recognize specific substrate proteins for ubiquitination.

Gene Ontology: ubiquitin-dependent protein catabolic process via the C-end degron rule pathway (GO:0140627); Cul2-RING ubiquitin ligase complex (GO:0031462); ubiquitin protein ligase activity (GO:0061630)

Components:
1. RBX1 (E3 ubiquitin-protein ligase RBX1, UniProt P62877)
2. PRAME (Melanoma antigen preferentially expressed in tumors, UniProt P78395)
3. CUL2 (Cullin-2, UniProt Q13617)
4. ELOC (Elongin-C, UniProt Q15369)
5. ELOB (Elongin-B, UniProt Q15370)

EC: 2.3.2.27
Evidence: physical interaction evidence used in manual assertion (ECO:0000353); intact:EBI-7062335
References: PMID 21822215, PMID 23460923, PMID 27222660, PMID 22649776